1-O-(1Z-alkenyl)-2-acyl-sn-glycero-3-phosphoethanolamine (cpd40843) in ModelSEED biochemistry

formula C8H14NO7PR2, charge 0; SMILES */C=C\OC[C@H](COP(=O)([O-])OCC[NH3+])OC(*)=O

Synonyms: 1-O-(Z)-alk-1-enyl-2-acyl-sn-glycero-3-phosphoethanolamine zwitterion

ChEBI 77290

Formed in:
- 1-Alkenylglycerophosphoethanolamine + an acyl-CoA <=> CoA + 1-O-(1Z-alkenyl)-2-acyl-sn-glycero-3-phosphoethanolamine (rxn49046)
- O2 + 2 H+ + 1-(1,2-saturated alkyl)-2-acyl-sn-glycero-3-phosphoethanolamine + 2 Fe(II)-[cytochrome b5] <=> 2 H2O + 1-O-(1Z-alkenyl)-2-acyl-sn-glycero-3-phosphoethanolamine + 2 Fe(III)-[cytochrome b5] (rxn49517)
- CDPethanolamine + 1-O-(1Z-alkenyl)-2-acyl-sn-glycerol <=> CMP + H+ + 1-O-(1Z-alkenyl)-2-acyl-sn-glycero-3-phosphoethanolamine (rxn50484)
- 1-Alkenylglycerophosphoethanolamine + 1-O-alkyl-2-acyl-sn-glycero-3-phosphocholine <=> 1-Alkyl-sn-glycero-3-phosphocholine + 1-O-(1Z-alkenyl)-2-acyl-sn-glycero-3-phosphoethanolamine (rxn51961)
Consumed in:
- Choline + 1-O-(1Z-alkenyl)-2-acyl-sn-glycero-3-phosphoethanolamine <=> Aminoethanol + 1-O-(1Z-alkenyl)-2-acyl-sn-glycero-3-phosphocholine (rxn50480)
- H2O + 1-O-(1Z-alkenyl)-2-acyl-sn-glycero-3-phosphoethanolamine <=> 1-Alkenylglycerophosphoethanolamine + a carboxylate (rxn50481)
- H2O + 1-O-(1Z-alkenyl)-2-acyl-sn-glycero-3-phosphoethanolamine <=> H+ + Aminoethanol + 1-O-(1Z-alkenyl)-2-acyl-sn-glycero-3-phosphate (rxn50485)
- H2O + 1-O-(1Z-alkenyl)-2-acyl-sn-glycero-3-phosphoethanolamine <=> H+ + Phosphoethanolamine + 1-O-(1Z-alkenyl)-2-acyl-sn-glycerol (rxn50486)
- L-Serine + 1-O-(1Z-alkenyl)-2-acyl-sn-glycero-3-phosphoethanolamine <=> Aminoethanol + 1-O-(1Z-alkenyl)-2-acyl-sn-glycero-3-phospho-L-serine (rxn51414)
- a 1,2-diacyl-sn-glycero-3-phosphocholine + 1-O-(1Z-alkenyl)-2-acyl-sn-glycero-3-phosphoethanolamine <=> H+ + N-acyl-1-O-(1Z-alkenyl)-2-acyl-sn-glycero-3-phosphoethanolamine + a 2-acyl-sn-glycero-3-phosphocholine (rxn55495)